A mathematical model (Rattus)

90. R91: MEKcyt_ERKcyt [Neuron] + B_Raf_Rap1_GTP [Neuron] => pMEKcyt_ERKcyt [Neuron] + B_Raf_Rap1_GTP [Neuron]
   modifiers: B_Raf_Rap1_GTP [Neuron], MEKcyt_ERKcyt [Neuron]
   rate = Vmax_91 * B_Raf_Rap1_GTP * MEKcyt_ERKcyt / (Km_91 + MEKcyt_ERKcyt)
91. R92: pMEKcyt_ERKcyt [Neuron] + B_Raf_Rap1_GTP [Neuron] => ppMEKcyt_ERKcyt [Neuron] + B_Raf_Rap1_GTP [Neuron]
   modifiers: B_Raf_Rap1_GTP [Neuron], pMEKcyt_ERKcyt [Neuron]
   rate = Vmax_92 * B_Raf_Rap1_GTP * pMEKcyt_ERKcyt / (Km_92 + pMEKcyt_ERKcyt)
92. R93: pMEKcyt [Neuron] => MEKcyt [Neuron]
   modifier: pMEKcyt [Neuron]
   rate = Vmax_93 * PP2Acyt * pMEKcyt / (Km_93 + pMEKcyt)
93. R94: ppMEKcyt [Neuron] => pMEKcyt [Neuron]
   modifier: ppMEKcyt [Neuron]
   rate = Vmax_94 * PP2Acyt * ppMEKcyt / (Km_94 + ppMEKcyt)
94. R95: pMEKcyt_ERKcyt [Neuron] => MEKcyt_ERKcyt [Neuron]
   modifier: pMEKcyt_ERKcyt [Neuron]
   rate = Vmax_95 * PP2Acyt * pMEKcyt_ERKcyt / (Km_95 + pMEKcyt_ERKcyt)
95. R96: ppMEKcyt_ERKcyt [Neuron] => pMEKcyt_ERKcyt [Neuron]
   modifier: ppMEKcyt_ERKcyt [Neuron]
   rate = Vmax_96 * PP2Acyt * ppMEKcyt_ERKcyt / (Km_96 + ppMEKcyt_ERKcyt)
96. R97: ppERKcyt [Neuron] => ERKcyt [Neuron]
   modifier: ppERKcyt [Neuron]
   rate = Vmax_97 * MKP3cyt * ppERKcyt / (Km_97 + ppERKcyt)
97. R98: dppERKcyt [Neuron] => ppERKcyt [Neuron] + ERKcyt [Neuron]
   modifier: dppERKcyt [Neuron]
   rate = Vmax_98 * MKP3cyt * dppERKcyt / (Km_98 + dppERKcyt)
98. R99: ppMEKnuc_ERKnuc [Neuron] => ppMEKnuc [Neuron] + ppERKnuc [Neuron]
   modifier: ppMEKnuc_ERKnuc [Neuron]
   rate = kf_99 * ppMEKnuc_ERKnuc
99. R100: 2 ppERKnuc [Neuron] => dppERKnuc [Neuron]
   modifiers: ppERKnuc [Neuron], dppERKnuc [Neuron]
   rate = kf_100 * ppERKnuc * ppERKnuc - kb_100 * dppERKnuc
100. R101: MEKnuc [Neuron] + ERKnuc [Neuron] => MEKnuc_ERKnuc [Neuron]
   modifiers: MEKnuc [Neuron], ERKnuc [Neuron], MEKnuc_ERKnuc [Neuron]
   rate = kf_101 * MEKnuc * ERKnuc - kb_101 * MEKnuc_ERKnuc
101. R102: ERKnuc [Neuron] + pMEKnuc [Neuron] => pMEKnuc_ERKnuc [Neuron]
   modifiers: pMEKnuc [Neuron], ERKnuc [Neuron], pMEKnuc_ERKnuc [Neuron]
   rate = kf_102 * pMEKnuc * ERKnuc - kb_102 * pMEKnuc_ERKnuc
102. R103: ppMEKnuc [Neuron] + ERKnuc [Neuron] => ppMEKnuc_ERKnuc [Neuron]
   modifiers: ppMEKnuc [Neuron], ERKnuc [Neuron], ppMEKnuc_ERKnuc [Neuron]
   rate = kf_103 * ppMEKnuc * ERKnuc - kb_103 * ppMEKnuc_ERKnuc
103. R104: pMEKnuc [Neuron] => MEKnuc [Neuron]
   modifier: pMEKnuc [Neuron]
   rate = Vmax_104 * PP2Anuc * pMEKnuc / (Km_104 + pMEKnuc)
104. R105: ppMEKnuc [Neuron] => pMEKnuc [Neuron]
   modifier: ppMEKnuc [Neuron]
   rate = Vmax_105 * PP2Anuc * ppMEKnuc / (Km_105 + ppMEKnuc)
105. R106: pMEKnuc_ERKnuc [Neuron] => MEKnuc_ERKnuc [Neuron]
   modifier: pMEKnuc_ERKnuc [Neuron]
   rate = Vmax_106 * PP2Anuc * pMEKnuc_ERKnuc / (Km_106 + pMEKnuc_ERKnuc)
106. R107: ppMEKnuc_ERKnuc [Neuron] => pMEKnuc_ERKnuc [Neuron]
   modifier: ppMEKnuc_ERKnuc [Neuron]
   rate = Vmax_107 * PP2Anuc * ppMEKnuc_ERKnuc / (Km_107 + ppMEKnuc_ERKnuc)
107. R108: ppERKnuc [Neuron] => ERKnuc [Neuron]
   modifier: ppERKnuc [Neuron]
   rate = Vmax_108 * MKP3nuc * ppERKnuc / (Km_108 + ppERKnuc)
108. R109: dppERKnuc [Neuron] => ppERKnuc [Neuron] + ERKnuc [Neuron]
   modifier: dppERKnuc [Neuron]
   rate = Vmax_109 * MKP3nuc * dppERKnuc / (Km_109 + dppERKnuc)
109. R110: pMEKcyt [Neuron] => (nothing)
   modifier: pMEKcyt [Neuron]
   rate = kf_110 * pMEKcyt
110. R111: pMEKcyt [Neuron] => pMEKnuc [Neuron] + pMEKcyt [Neuron]
   modifier: pMEKcyt [Neuron]
   rate = kf_111 * pMEKcyt
111. R112: pMEKnuc [Neuron] => pMEKcyt [Neuron] + pMEKnuc [Neuron]
   modifier: pMEKnuc [Neuron]
   rate = kf_112 * pMEKnuc
112. R113: pMEKnuc [Neuron] => (nothing)
   modifier: pMEKnuc [Neuron]
   rate = kf_113 * pMEKnuc
113. R114: MEKcyt_ERKcyt [Neuron] => (nothing)
   modifier: MEKcyt_ERKcyt [Neuron]
   rate = kf_114 * MEKcyt_ERKcyt
114. R115: MEKcyt_ERKcyt [Neuron] => MEKnuc_ERKnuc [Neuron] + MEKcyt_ERKcyt [Neuron]
   modifier: MEKcyt_ERKcyt [Neuron]
   rate = kf_115 * MEKcyt_ERKcyt
115. R116: MEKnuc_ERKnuc [Neuron] => MEKcyt_ERKcyt [Neuron] + MEKnuc_ERKnuc [Neuron]
   modifier: MEKnuc_ERKnuc [Neuron]
   rate = kf_116 * MEKnuc_ERKnuc
116. R117: MEKnuc_ERKnuc [Neuron] => (nothing)
   modifier: MEKnuc_ERKnuc [Neuron]
   rate = kf_117 * MEKnuc_ERKnuc
117. R118: ERKcyt [Neuron] => (nothing)
   modifier: ERKcyt [Neuron]
   rate = kf_118 * ERKcyt
118. R119: ERKcyt [Neuron] => ERKnuc [Neuron] + ERKcyt [Neuron]
   modifier: ERKcyt [Neuron]
   rate = kf_119 * ERKcyt
119. R120: ERKnuc [Neuron] => ERKcyt [Neuron] + ERKnuc [Neuron]
   modifier: ERKnuc [Neuron]
   rate = kf_120 * ERKnuc
120. R121: ERKnuc [Neuron] => (nothing)
   modifier: ERKnuc [Neuron]
   rate = kf_121 * ERKnuc
121. R122: MEKcyt [Neuron] => (nothing)
   modifier: MEKcyt [Neuron]
   rate = kf_122 * MEKcyt
122. R123: MEKcyt [Neuron] => MEKnuc [Neuron] + MEKcyt [Neuron]
   modifier: MEKcyt [Neuron]
   rate = kf_123 * MEKcyt
123. R124: MEKnuc [Neuron] => MEKcyt [Neuron] + MEKnuc [Neuron]
   modifier: MEKnuc [Neuron]
   rate = kf_124 * MEKnuc
124. R125: MEKnuc [Neuron] => (nothing)
   modifier: MEKnuc [Neuron]
   rate = kf_125 * MEKnuc
125. R126: ppERKcyt [Neuron] => (nothing)
   modifier: ppERKcyt [Neuron]
   rate = kf_126 * ppERKcyt
126. R127: ppERKcyt [Neuron] => ppERKnuc [Neuron] + ppERKcyt [Neuron]
   modifier: ppERKcyt [Neuron]
   rate = kf_127 * ppERKcyt
127. R128: ppERKnuc [Neuron] => ppERKcyt [Neuron] + ppERKnuc [Neuron]
   modifier: ppERKnuc [Neuron]
   rate = kf_128 * ppERKnuc
128. R129: ppERKnuc [Neuron] => (nothing)
   modifier: ppERKnuc [Neuron]
   rate = kf_129 * ppERKnuc
129. R130: ppMEKcyt [Neuron] => (nothing)
   modifier: ppMEKcyt [Neuron]
   rate = kf_130 * ppMEKcyt
130. R131: ppMEKcyt [Neuron] => ppMEKnuc [Neuron] + ppMEKcyt [Neuron]
   modifier: ppMEKcyt [Neuron]
   rate = kf_131 * ppMEKcyt
131. R132: ppMEKnuc [Neuron] => ppMEKcyt [Neuron] + ppMEKnuc [Neuron]
   modifier: ppMEKnuc [Neuron]
   rate = kf_132 * ppMEKnuc
132. R133: ppMEKnuc [Neuron] => (nothing)
   modifier: ppMEKnuc [Neuron]
   rate = kf_133 * ppMEKnuc
133. R134: ppMEKcyt_ERKcyt [Neuron] => (nothing)
   modifier: ppMEKcyt_ERKcyt [Neuron]
   rate = kf_134 * ppMEKcyt_ERKcyt
134. R135: ppMEKcyt_ERKcyt [Neuron] => ppMEKnuc_ERKnuc [Neuron] + ppMEKcyt_ERKcyt [Neuron]
   modifier: ppMEKcyt_ERKcyt [Neuron]
   rate = kf_135 * ppMEKcyt_ERKcyt
135. R136: ppMEKnuc_ERKnuc [Neuron] => ppMEKcyt_ERKcyt [Neuron] + ppMEKnuc_ERKnuc [Neuron]
   modifier: ppMEKnuc_ERKnuc [Neuron]
   rate = kf_136 * ppMEKnuc_ERKnuc
136. R137: ppMEKnuc_ERKnuc [Neuron] => (nothing)
   modifier: ppMEKnuc_ERKnuc [Neuron]
   rate = kf_137 * ppMEKnuc_ERKnuc
137. R138: dppERKcyt [Neuron] => (nothing)
   modifier: dppERKcyt [Neuron]
   rate = kf_138 * dppERKcyt
138. R139: dppERKcyt [Neuron] => dppERKnuc [Neuron] + dppERKcyt [Neuron]
   modifier: dppERKcyt [Neuron]
   rate = kf_139 * dppERKcyt
139. R140: dppERKnuc [Neuron] => dppERKcyt [Neuron] + dppERKnuc [Neuron]
   modifier: dppERKnuc [Neuron]
   rate = kf_140 * dppERKnuc
140. R141: dppERKnuc [Neuron] => (nothing)
   modifier: dppERKnuc [Neuron]
   rate = kf_141 * dppERKnuc
141. R142: pMEKcyt_ERKcyt [Neuron] => (nothing)
   modifier: pMEKcyt_ERKcyt [Neuron]
   rate = kf_142 * pMEKcyt_ERKcyt
142. R143: pMEKcyt_ERKcyt [Neuron] => pMEKnuc_ERKnuc [Neuron] + pMEKcyt_ERKcyt [Neuron]
   modifier: pMEKcyt_ERKcyt [Neuron]
   rate = kf_143 * pMEKcyt_ERKcyt
143. R144: pMEKnuc_ERKnuc [Neuron] => pMEKcyt_ERKcyt [Neuron] + pMEKnuc_ERKnuc [Neuron]
   modifier: pMEKnuc_ERKnuc [Neuron]
   rate = kf_144 * pMEKnuc_ERKnuc
144. R145: pMEKnuc_ERKnuc [Neuron] => (nothing)
   modifier: pMEKnuc_ERKnuc [Neuron]
   rate = kf_145 * pMEKnuc_ERKnuc
145. reaction_1: source [Interstitial fluid] => NGF [Interstitial fluid]
   modifier: source [Interstitial fluid]
   rate = mw7d6fb5c7_061a_49ff_99a2_d76de2f025f7 * mw4478fbeb_51b1_4764_92ad_a86d314ae0eb
   with mw7d6fb5c7_061a_49ff_99a2_d76de2f025f7 (ksynthngf) = 3.849e-08 1/minute
146. reaction_2: NGF [Interstitial fluid] => NGFdeg [Interstitial fluid]
   modifier: NGF [Interstitial fluid]
   rate = mw65c9272f_da7a_4626_86c0_f834524601e6 * mw29fa4e00_a430_4f11_b62e_1bcbc0a767a0
   with mw65c9272f_da7a_4626_86c0_f834524601e6 (kdegnfg) = 0.001283 1/minute
147. reaction_3: NGFR_interstitial_fluid [Interstitial fluid] + NGF [Interstitial fluid] <=> NGFR_L_interstitial_fluid [Interstitial fluid]
   modifiers: NGFR_interstitial_fluid [Interstitial fluid], NGF [Interstitial fluid], NGFR_L_interstitial_fluid [Interstitial fluid]
   rate = mw4b2ef456_cb6c_46b8_919b_734f320058c1 * mwe979ec8f_a55c_470c_a554_9fa8013eab74 * mw29fa4e00_a430_4f11_b62e_1bcbc0a767a0 - mw3d826840_83ab_4394_ae58_99f8d7180f29 * mw6782adfa_29ee_41a8_acbb_4c86c6c81596
   with mw4b2ef456_cb6c_46b8_919b_734f320058c1 (konngf) = 372 1/(micromolarity*minute), mw3d826840_83ab_4394_ae58_99f8d7180f29 (koffngf) = 0.00384 1/minute
148. reaction_4: NGF [Interstitial fluid] + tanezumab [Interstitial fluid] <=> NGF_tanezumab [Interstitial fluid]
   modifiers: NGF [Interstitial fluid], tanezumab [Interstitial fluid], NGF_tanezumab [Interstitial fluid]
   rate = mw748e0940_792f_4420_8ece_0de52ecaa556 * mw29fa4e00_a430_4f11_b62e_1bcbc0a767a0 * mwe599c4c1_2d8e_446c_bf3f_4c97baced8a9 - mw87c66aa4_69ab_4cad_aa55_4b28455f804a * mw46e8693e_348e_4f1d_8c49_c13485fae7ba
   with mw748e0940_792f_4420_8ece_0de52ecaa556 (kontz) = 16.2 1/(micromolarity*minute), mw87c66aa4_69ab_4cad_aa55_4b28455f804a (kofftz) = 0.00018 1/minute
149. reaction_5: tanezumab [Interstitial fluid] => tz_deg [Interstitial fluid]
   modifier: tanezumab [Interstitial fluid]
   rate = mw27805dbc_be23_402e_95ec_fab51829ca51 * mwe599c4c1_2d8e_446c_bf3f_4c97baced8a9
   with mw27805dbc_be23_402e_95ec_fab51829ca51 (kdegtz) = 2.3e-05 1/minute
150. reaction_6: trkaI [Interstitial fluid] => trkaI_deg [Interstitial fluid]
   modifier: trkaI [Interstitial fluid]
   rate = mw2bbef0c4_48a5_4757_8f66_81da5c6894bd * mw89ebbe2d_1ec2_457a_9367_6c5e86a1a924
   with mw2bbef0c4_48a5_4757_8f66_81da5c6894bd (kdegtrkaI) = 0.001925 1/minute
151. reaction_7: trkaI [Interstitial fluid] <=> trkaI_int [Neuron]
   modifiers: trkaI [Interstitial fluid], trkaI_int [Neuron]
   rate = mw307c003f_3906_4fa9_a1a8_bafaa3d0d901 * mw89ebbe2d_1ec2_457a_9367_6c5e86a1a924 * mwc2fe3668_8fb0_4cfb_b795_99057e61e290 - mw6208f472_c677_43ef_a590_554bc0d88d2c * mwd4cc05d6_6e19_4e2e_b540_45954f2df4f0 * mw3bc142df_1951_4fa9_b0a7_011c95012bbf
   with mw307c003f_3906_4fa9_a1a8_bafaa3d0d901 (ktrkaiin) = 83.33 1/minute, mw6208f472_c677_43ef_a590_554bc0d88d2c (ktrkaiout) = 1e+06 1/minute
152. reaction_8: NGFR_L_interstitial_fluid [Interstitial fluid] <=> L_NGFR [Neuron]
   modifiers: NGFR_L_interstitial_fluid [Interstitial fluid], L_NGFR [Neuron]
   rate = mw5d69c45e_20e6_4a18_b22a_b79692b9c57d * mw6782adfa_29ee_41a8_acbb_4c86c6c81596 * mwc2fe3668_8fb0_4cfb_b795_99057e61e290 - mw88063cbd_d06b_40bd_bbed_3f8a4a9ee082 * L_NGFR * mw3bc142df_1951_4fa9_b0a7_011c95012bbf
   with mw5d69c45e_20e6_4a18_b22a_b79692b9c57d (ktranstngfrlout) = 2000 1/minute, mw88063cbd_d06b_40bd_bbed_3f8a4a9ee082 (ktransngfrlin) = 2000 1/minute
153. Intercomp mass transfer: NGFR [Neuron] <=> NGFR_interstitial_fluid [Interstitial fluid]
   modifiers: NGFR [Neuron], NGFR_interstitial_fluid [Interstitial fluid]
   rate = mwc3897a3e_bec3_478d_9450_afc4751c2775 * NGFR * mw3bc142df_1951_4fa9_b0a7_011c95012bbf - mwda0271e2_458c_4419_9c7d_8fb1bf692c13 * mwe979ec8f_a55c_470c_a554_9fa8013eab74 * mwc2fe3668_8fb0_4cfb_b795_99057e61e290
   with mwc3897a3e_bec3_478d_9450_afc4751c2775 (ktransinneuron) = 2000 1/minute, mwda0271e2_458c_4419_9c7d_8fb1bf692c13 (ktransoutneuron) = 2000 1/minute
154. reaction_9: L_NGFR [Neuron] + trkaI_int [Neuron] <=> L_NGFR_I [Neuron]
   modifiers: L_NGFR [Neuron], trkaI_int [Neuron], L_NGFR_I [Neuron]
   rate = mwfc8fe87e_6841_4214_9c2f_5d821794f38d * L_NGFR * mwd4cc05d6_6e19_4e2e_b540_45954f2df4f0 - mw3716109a_c83e_4fd4_911e_ccc67b036bb7 * mwe009ad7f_90fd_4186_8855_77780724ddb8
   with mwfc8fe87e_6841_4214_9c2f_5d821794f38d (kontrkaI) = 1e+07 1/(molarity*second), mw3716109a_c83e_4fd4_911e_ccc67b036bb7 (kofftrkaI) = 0.001 1/second
155. reaction_10: trkaI_int [Neuron] + NGFR [Neuron] <=> NGFR_I [Neuron]
   modifiers: trkaI_int [Neuron], NGFR [Neuron], NGFR_I [Neuron]
   rate = mwd74ca4a6_566f_4161_859e_2b05bf2851fc * mwd4cc05d6_6e19_4e2e_b540_45954f2df4f0 * NGFR - mw924e0439_7ac5_4812_b1c2_11e46b4737b8 * mw5afa8250_0cf0_40a2_a97a_f7cf20a9cfbd
   with mwd74ca4a6_566f_4161_859e_2b05bf2851fc (kontrkaI) = 1e+07 1/(molarity*second), mw924e0439_7ac5_4812_b1c2_11e46b4737b8 (kofftrkaI) = 0.001 1/second
156. reaction_14: NGFR_I [Neuron] => NGFR_I_deg [Neuron]
   modifier: NGFR_I [Neuron]
   rate = mwee585562_2580_4943_bd3e_731f12217004 * mw5afa8250_0cf0_40a2_a97a_f7cf20a9cfbd
   with mwee585562_2580_4943_bd3e_731f12217004 (kdegEI) = 0.0167 1/minute
157. reaction_15: L_NGFR_I [Neuron] => L_NGFR_I_deg [Neuron]
   modifier: L_NGFR_I [Neuron]
   rate = mwfbeb575a_0864_4d0d_b862_240f7f6506c1 * mwe009ad7f_90fd_4186_8855_77780724ddb8
   with mwfbeb575a_0864_4d0d_b862_240f7f6506c1 (kdegEI) = 0.0167 1/minute

Parameters
Km_104 = 15.657 micromolarity; Km_105 = 15.657 micromolarity; Km_106 = 15.657 micromolarity; Km_107 = 15.657 micromolarity; Km_108 = 0.02 micromolarity; Km_109 = 0.02 micromolarity; Km_39 = 0.1 micromolarity; Km_40 = 0.1 micromolarity; Km_41 = 0.1 micromolarity; Km_42 = 0.1 micromolarity; Km_43 = 0.1 micromolarity; Km_44 = 0.1 micromolarity
Km_45 = 0.1 micromolarity; Km_58 = 0.02 micromolarity; Km_59 = 25.641 micromolarity; Km_60 = 25.641 micromolarity; Km_61 = 25.641 micromolarity; Km_62 = 1 micromolarity; Km_63 = 1 micromolarity; Km_64 = 1 micromolarity; Km_70 = 0.01 micromolarity; Km_71 = 1 micromolarity; Km_72 = 1 micromolarity; Km_81 = 0.16 micromolarity
Km_82 = 0.16 micromolarity; Km_83 = 0.16 micromolarity; Km_84 = 0.16 micromolarity; Km_85 = 0.16 micromolarity; Km_86 = 0.16 micromolarity; Km_87 = 0.16 micromolarity; Km_88 = 0.16 micromolarity; Km_89 = 0.16 micromolarity; Km_90 = 0.16 micromolarity; Km_91 = 0.16 micromolarity; Km_92 = 0.16 micromolarity; Km_93 = 15.657 micromolarity
Km_94 = 15.657 micromolarity; Km_95 = 15.657 micromolarity; Km_96 = 15.657 micromolarity; Km_97 = 0.02 micromolarity; Km_98 = 0.02 micromolarity; MKP3cyt = 0.018 micromolarity; MKP3nuc = 0.006 micromolarity; PP2Acyt = 0.24 micromolarity; PP2Anuc = 0.08 micromolarity; Rap1GAP = 0.012 micromolarity; Vmax_104 = 180 1/minute; Vmax_105 = 180 1/minute
Vmax_106 = 180 1/minute; Vmax_107 = 180 1/minute; Vmax_108 = 3.6 1/minute; Vmax_109 = 3.6 1/minute; Vmax_39 = 1.2 1/minute; Vmax_40 = 1.2 1/minute; Vmax_41 = 1.2 1/minute; Vmax_42 = 1.2 1/minute; Vmax_43 = 1.2 1/minute; Vmax_44 = 1.2 1/minute; Vmax_45 = 1.2 1/minute; Vmax_58 = 120 1/minute
Vmax_59 = 60 1/minute; Vmax_60 = 60 1/minute; Vmax_61 = 60 1/minute; Vmax_62 = 600 1/minute; Vmax_63 = 600 1/minute; Vmax_64 = 600 1/minute; Vmax_70 = 2.88 1/minute; Vmax_71 = 120 1/minute; Vmax_72 = 120 1/minute; Vmax_81 = 30 1/minute; Vmax_82 = 30 1/minute; Vmax_83 = 30 1/minute
Vmax_84 = 30 1/minute; Vmax_85 = 12 1/minute; Vmax_86 = 12 1/minute; Vmax_87 = 12 1/minute; Vmax_88 = 12 1/minute; Vmax_89 = 18 1/minute; Vmax_90 = 18 1/minute; Vmax_91 = 18 1/minute; Vmax_92 = 18 1/minute; Vmax_93 = 180 1/minute; Vmax_94 = 180 1/minute; Vmax_95 = 180 1/minute
Vmax_96 = 180 1/minute; Vmax_97 = 3.6 1/minute; Vmax_98 = 3.6 1/minute; kb_1 = 0.0166668 1/minute; kb_100 = 4.5 1/minute; kb_101 = 36 1/minute; kb_102 = 36 1/minute; kb_103 = 36 1/minute; kb_18 = 12 1/minute; kb_19 = 12 1/minute; kb_20 = 12 1/minute; kb_21 = 12 1/minute
kb_22 = 12 1/minute; kb_23 = 12 1/minute; kb_24 = 6 1/minute; kb_25 = 6 1/minute; kb_26 = 6 1/minute; kb_27 = 6 1/minute; kb_46 = 1.008 1/minute; kb_47 = 1.008 1/minute; kb_48 = 12 1/minute; kb_49 = 12 1/minute; kb_50 = 12 1/minute; kb_55 = 2 1/minute
kb_56 = 0.0006 1/minute; kb_65 = 0.12 1/minute; kb_66 = 12 1/minute; kb_67 = 12 1/minute; kb_73 = 30 1/minute; kb_74 = 30 1/minute; kb_75 = 30 1/minute; kb_77 = 4.5 1/minute; kb_78 = 36 1/minute; kb_79 = 36 1/minute; kb_80 = 36 1/minute; kf_1 = 0.049998 1/minute
kf_10 = 0.0378 1/minute; kf_100 = 600 1/(micromolarity*minute); kf_101 = 978.24 1/(micromolarity*minute); kf_102 = 978.24 1/(micromolarity*minute); kf_103 = 978.24 1/(micromolarity*minute); kf_11 = 0.0252 1/minute; kf_110 = 6.48 1/minute; kf_111 = 32.4 1/minute; kf_112 = 0.48 1/minute; kf_113 = 2.4 1/minute; kf_114 = 3.12 1/minute; kf_115 = 15.6 1/minute
kf_116 = 0.42 1/minute; kf_117 = 2.1 1/minute; kf_118 = 0.216 1/minute; kf_119 = 1.08 1/minute; kf_12 = 0.0252 1/minute; kf_120 = 0.1032 1/minute; kf_121 = 0.516 1/minute; kf_122 = 7.32 1/minute; kf_123 = 36.6 1/minute; kf_124 = 0.552 1/minute; kf_125 = 2.76 1/minute; kf_126 = 0.156 1/minute
kf_127 = 0.78 1/minute; kf_128 = 0.084 1/minute; kf_129 = 0.42 1/minute; kf_13 = 0.0252 1/minute; kf_130 = 6.48 1/minute; kf_131 = 32.4 1/minute; kf_132 = 0.48 1/minute; kf_133 = 2.4 1/minute; kf_134 = 3.12 1/minute; kf_135 = 15.6 1/minute; kf_136 = 0.42 1/minute; kf_137 = 2.1 1/minute
kf_138 = 0.156 1/minute; kf_139 = 0.78 1/minute; kf_14 = 0.0252 1/minute; kf_140 = 0.084 1/minute; kf_141 = 0.42 1/minute; kf_142 = 3.12 1/minute; kf_143 = 15.6 1/minute; kf_144 = 0.42 1/minute; kf_145 = 2.1 1/minute; kf_15 = 0.0252 1/minute; kf_16 = 0.0252 1/minute; kf_17 = 0.0252 1/minute
kf_19 = 600 1/(micromolarity*minute); kf_20 = 600 1/(micromolarity*minute); kf_21 = 600 1/(micromolarity*minute); kf_22 = 600 1/(micromolarity*minute); kf_23 = 600 1/(micromolarity*minute); kf_24 = 300 1/(micromolarity*minute); kf_25 = 300 1/(micromolarity*minute); kf_26 = 300 1/(micromolarity*minute); kf_27 = 300 1/(micromolarity*minute); kf_28 = 6 1/minute; kf_29 = 6 1/minute; kf_3 = 60 1/minute
kf_30 = 120 1/minute; kf_31 = 120 1/minute; kf_32 = 0.132 1/minute; kf_33 = 0.132 1/minute; kf_34 = 0.132 1/minute; kf_35 = 0.132 1/minute; kf_36 = 0.132 1/minute; kf_37 = 0.132 1/minute; kf_38 = 0.132 1/minute; kf_4 = 0.0378 1/minute; kf_46 = 1.8 1/(micromolarity*minute); kf_47 = 1.8 1/(micromolarity*minute)
kf_48 = 600 1/(micromolarity*minute); kf_49 = 600 1/(micromolarity*minute); kf_5 = 0.0378 1/minute; kf_50 = 600 1/(micromolarity*minute); kf_51 = 0.3 1/minute; kf_52 = 0.3 1/minute; kf_53 = 0.12 1/minute; kf_54 = 0.12 1/minute; kf_55 = 3 1/(micromolarity*minute); kf_56 = 0.12 1/minute; kf_57 = 0.0070002 1/minute; kf_6 = 0.0378 1/minute
kf_65 = 60 1/(micromolarity*minute); kf_66 = 60 1/(micromolarity*minute); kf_67 = 60 1/(micromolarity*minute); kf_68 = 0.3 1/minute; kf_69 = 0.006996 1/minute; kf_7 = 0.0378 1/minute; kf_73 = 3600 1/(micromolarity*minute); kf_74 = 3600 1/(micromolarity*minute); kf_75 = 3600 1/(micromolarity*minute); kf_76 = 9 1/minute; kf_77 = 600 1/(micromolarity*minute); kf_78 = 978.24 1/(micromolarity*minute)
kf_79 = 978.24 1/(micromolarity*minute); kf_8 = 0.0378 1/minute; kf_80 = 978.24 1/(micromolarity*minute); kf_9 = 0.0378 1/minute; kf_99 = 9 1/minute; mwdfa3719d_20cc_4f14_b45e_3f097c3aff65 (kf_18) = 600 1/(micromolarity*minute)

This is Benson2013 - Identification of key drug targets in nerve growth factor pathway (BioModels BIOMD0000000588).

Organism: Rattus
Publication: PMID 24427523
Annotated as: GO:0051387, GO:0038180

Benson2013 - Identification of key drug targets in nerve growth factor pathway
This model is described in the article:
Systems pharmacology of the nerve growth factor pathway: use of a systems biology model for the identification of key drug targets using sensitivity analysis and the integration of physiology and pharmacology.
Benson N, Matsuura T, Smirnov S, Demin O, Jones HM, Dua P, van der Graaf PH.
Interface Focus 2013 Apr; 3(2): 20120071
Abstract:
The nerve growth factor (NGF) pathway is of great interest as a potential source of drug targets, for example in the management of certain types of pain. However, selecting targets from this pathway either by intuition or by non-contextual measures is likely to be challenging. An alternative approach is to construct a mathematical model of the system and via sensitivity analysis rank order the targets in the known pathway, with respect to an endpoint such as the diphosphorylated extracellular signal-regulated kinase concentration in the nucleus. Using the published literature, a model was created and, via sensitivity analysis, it was concluded that, after NGF itself, tropomyosin receptor kinase A (TrkA) was one of the most sensitive druggable targets. This initial model was subsequently used to develop a further model incorporating physiological and pharmacological parameters. This allowed the exploration of the characteristics required for a successful hypothetical TrkA inhibitor. Using these systems models, we were able to identify candidates for the optimal drug targets in the known pathway. These conclusions were consistent with clinical and human genetic data. We also found that incorporating appropriate physiological context was essential to drawing accurate conclusions about important parameters such as the drug dose required to give pathway inhibition. Furthermore, the importance of the concentration of key reactants such as TrkA kinase means that appropriate contextual data are required before clear conclusions can be drawn. Such models could be of great utility in selecting optimal targets and in the clinical evaluation of novel drugs. (part 2 of 2)